Organism: Homo sapiens
Source: PhosphoSitePlus regulatory sites

Modified sites with a known effect (1):
- Y267 phosphorylation: GRKLKLFyGMSSDTA | domain IMPDH | function: molecular association, regulation; enzymatic activity, induced | process: carcinogenesis, inhibited | protein binding: RAC1 (induced) | PMID 35148834

Protein: GMPR (guanosine monophosphate reductase)
Protein type: EC 1.7.1.7; Nucleotide Metabolism - purine; Oxidoreductase
UniProt: P36959
